Organism: Homo sapiens

Complexes listed under this subunit:
[this subunit] x9 [PDB; PDB:6g52, PDB:6rs2]

Subunit: CNNM4